Organism: Mus musculus
Source: PhosphoSitePlus regulatory sites

Modified sites with a known effect (10):
- S255 phosphorylation: HATTGPLsPSKDCGS | function: protein degradation; ubiquitination | process: endocytosis, induced | PMID 24612377
- S279 phosphorylation: SSPTAPLsPMSPPGY | function: activity, induced; receptor internalization, induced; protein degradation; ubiquitination; intracellular localization; phosphorylation | process: cell growth, induced | PMID 22729691; 25952543; 29959233; 30872361; 30981509
- S282 phosphorylation: TAPLSPMsPPGYKLV | function: activity, induced; receptor internalization, induced; protein degradation; ubiquitination; intracellular localization | process: apoptosis, induced; cell growth, induced; apoptosis, inhibited | PMID 22729691; 25952543; 29959233; 30770876; 30872361; 37215881; 37774805
- S325 phosphorylation: NRMGQAGsTISNSHA | domain Connexin43 | function: molecular association, regulation; intracellular localization | process: cytoskeletal reorganization; signaling pathway regulation; endocytosis, inhibited | protein binding: TUBB (induced) | PMID 16882687; 21527737; 31189653; 36206047
- S328 phosphorylation: GQAGSTIsNSHAQPF | domain Connexin43 | function: molecular association, regulation; intracellular localization | process: cytoskeletal reorganization; signaling pathway regulation; endocytosis, inhibited | protein binding: TUBB (induced) | PMID 16882687; 21527737; 31189653; 36206047
- S330 phosphorylation: AGSTISNsHAQPFDF | domain Connexin43 | function: molecular association, regulation; intracellular localization | process: cytoskeletal reorganization; signaling pathway regulation; endocytosis, inhibited | protein binding: ERK1 (disrupted); TUBB (induced) | PMID 16882687; 21527737; 31189653; 36206047
- S364 phosphorylation: AIVDQRPsSRASSRA | function: intracellular localization; protein conformation | note: S363, S364 phosphorylation prevent an antibody to the Cx43 C-terminus. | PMID 17714073
- S365 phosphorylation: IVDQRPSsRASSRAS | function: intracellular localization; protein conformation | PMID 17714073; 29269353
- S368 phosphorylation: QRPSSRAsSRASSRP | function: protein degradation; protein stabilization; ubiquitination | process: endocytosis, induced | PMID 24498049; 24612377
- S373 phosphorylation: RASSRASsRPRPDDL | function: activity, induced; protein degradation; molecular association, regulation; ubiquitination; intracellular localization; phosphorylation | process: endocytosis, induced | protein binding: 14-3-3 theta (induced) | note: internalization, induces phosphorylation at S368 and S255 | PMID 24612377; 26869446; 27281705

Protein: Gja1 (gap junction protein, alpha 1)
Protein type: Channel, misc.; Membrane protein, integral; Membrane protein, multi-pass; Motility/polarity/chemotaxis
UniProt: P23242
